Selenocysteinyl-tRNA(Sec) biosynthesis in Streptococcus pyogenes serotype M3 (strain ATCC BAA-595 / MGAS315)

Class: Aminoacyl-tRNA biosynthesis

Sub-pathway: L-seryl-tRNA(Sec) from L-serine and tRNA(Sec)
Step 1 of 1: Serine--tRNA ligase, gene serS (SpyM3_1516), UniProt P0DG56, EC 6.1.1.11
  tRNA(Ser) + L-serine + ATP = L-seryl-tRNA(Ser) + AMP + diphosphate + H(+) [RHEA:12292]
  tRNA(Sec) + L-serine + ATP = L-seryl-tRNA(Sec) + AMP + diphosphate + H(+) [RHEA:42580]
  Location: Cytoplasm
  Evidence for the pathway: by sequence model
